Regulon: LexA regulon
Species: Acidobacterium capsulatum ATCC 51196
Database: CollecTF
Regulator gene: C1F978

Repressed targets (7):
- ACP_0231: site GCGAACAAAAACCGAACAG at NC_012483.1:284802-284820, EMSA, qRT-PCR [RNA], Visual sequence inspection, PMID 16549674
Operon ACP_1517 to ACP_1519
  - ACP_1517: site GCGAATATTAGGCGAAGAC at NC_012483.1:1798097-1798115, EMSA, qRT-PCR [RNA], Visual sequence inspection, PMID 16549674; site GTGAAGTGTATCGGATCAA at NC_012483.1:1797988-1798006, EMSA, qRT-PCR [RNA], Visual sequence inspection, PMID 16549674
  - ACP_1518
  - ACP_1519
Operon ACP_3199 to ACP_3197
  - ACP_3199: site GAGAAGATAAGGCGAAGAC at NC_012483.1:3703683-3703701, EMSA, qRT-PCR [RNA], Visual sequence inspection, PMID 16549674
  - ACP_3198
  - ACP_3197
